Pathway figure: PKCA and PKCD: Friends and Rivals
Paper: PKCα and PKCδ: Friends and Rivals. Jennifer D. Black, et al. J Biol Chem. 2022 Aug;298(8):102194. PMC9352922, F3
Text mining of the figure suggests these Homo sapiens genes: CDC25B, CDK1, CDK4, CDK2, MTOR, SRC

Caption: Growth regulation by PKCα and PKCδ.A, PKCα signaling predominantly inhibits cell cycle progression. In G1, PKCα induces cell cycle withdrawal by inhibiting CDK4/6 and CDK2 activity through downregulation of cyclin D and upregulation of p21Cip1 and p27Kip1 (). PKCα activation in S phase induces senescence as a result of p21Cip1 upregulation in G2/M (). In contrast, PKCδ both promotes and inhibits cell cycle progression. Positive effects of PKCδ on G1/S progression involve cyclin E upregulation and downregulation of p21Cip1 and p27Kip1 (). PKCδ can also promote S-phase transit () and can enhance the G2/M transition by activating CDK1 through phosphorylation of Cdc25b (). Conversely, PKCδ inhibits G1 progression by downregulating cyclin D and cyclin E and upregulating p21Cip1 and p27Kip1 (). PKCδ can also inhibit cell cycle progression in S phase () and G2/M (), which results in apoptosis. B, PKCα can inhibit proliferation by suppressing the activity of receptor tyrosine kinases (RTKs) () such as EGFR, and by inhibiting multiple steps in the PI3K–AKT pathway (). In addition, PKCα induces growth-inhibitory ERK signaling () that is dominant over growth-promoting signals. In contrast, PKCδ promotes proliferation and survival through positive regulation of receptor and non-RTKs () and G protein–coupled receptors (GPCRs) () and by promoting oncogenic ERK signaling downstream of mutant K-Ras (). CDK, cyclin-dependent kinase; EGFR, epidermal growth factor receptor; ERK, extracellular signal–regulated kinase.
